Pathway figure: Differential Pathway Expression of Antigen Processing and Presentation
Paper: Sexual Dimorphism of Skeletal Muscle in a Mouse Model of Breast Cancer: A Functional and Molecular Analysis. Lauren E. Rentz, et al. bioRxiv. 2023 Jun 9:2023.06.07.544049. PMC10288531, F3A
Possible Homo sapiens genes, matched automatically to the figure's text: HLA-C, CANX, TNF, IFNG, CUTA, GDF10, HSPA5, PSMA1, PSMA2, PSMA3, PSMA4, PSMA5, PSMA6, PSMA7, PSMA8, PSMB1, PSMB10, PSMB2, PSMB3, PSMB4, PSMB5, PSMB6, PSMB7, PSMB8, PSMB9, PSMC1, PSMC2, PSMC3, PSMC4, PSMC5, PSMC6, PSMD1, PSMD10, PSMD11, PSMD12, PSMD13, PSMD14, PSMD2, PSMD3, PSMD4, PSMD5, PSMD6, PSMD7, PSMD8, PSMD9, PSME1, PSME2, PSME3, PSMF1, SEM1, USP5, CALR, MANEA, LGMN, ERVK-8, ERVK-10, ERVK-9, ERVK-21, ERVK-18, ERVK-25, ERVK-24, ERVK-19, B2M, RFX1, RFX2, RFX3, RFX4, RFX5, RFX6, RFX7, RFX8, CREB1, CREB3, CREB5, CREB3L1, CREB3L2, CREB3L3, CREB3L4, CREM, ATF1, ATF2, NFYA, NFYB, NFYC, TAPBP, IFI30, HSPA1A, HSPA4, HSP90B2P, HSP90AA1, HSP90B1, TRAP1, HSP90AB1, CTSB, NXF2, CD74, POMC, CLIP1, CLIP2, CASP8, TRBV20OR9-2, TRA, TRB, TRD, TRG, GEM, KIR3DL1, CD4, CD8A, CD8B, TNFRSF10B, TLR4

Caption: Figure modified from KEGG graphs rendered by Pathview. A) Differential expression in female tumor mice compared to female controls. B) Differential expression in male tumor mice compared to male controls.
